O-phospho-L-threonyl-[protein] (cpd42160) in ModelSEED biochemistry

Formed in:
- ATP + L-threonyl-[protein] <=> ADP + H+ + O-phospho-L-threonyl-[protein] (rxn52320)
Consumed in:
- H2O + O-phospho-L-threonyl-[protein] <=> Phosphate + L-threonyl-[protein] (rxn52382)